CENPT (centromere protein T)
Signalling relations curated in SPIKE. Organism: Homo sapiens.

- Upstream: ATM regulates (effect not stated) CENPT by phosphorylation [Matsuoka 2007, PMID 17525332]
- Interacts with: PPCDC (Y2H) [PMID 16169070]; DHX29 (Y2H) [PMID 16169070]; SNCB (Y2H) [PMID 16169070]; TCEA2 (Y2H) [PMID 16169070]